Reaction: 19-oxotestosterone + Reduced flavoprotein + O2 = formate + Oxidized flavoprotein + 17beta-estradiol + H2O
Not balanced or not checked.

The same reaction in each source database:
- ModelSEED: H2O + Formate + Estradiol + Oxidized flavoprotein = O2 + Reduced flavoprotein + 19-Oxotestosterone

Names: 19-oxotestosterone,reduced-flavoprotein:oxygen oxidoreductase (aromatizing, formate-forming); Aromatase; R03087; unspecific monooxygenase
EC numbers: 1.14.14.1 (unspecific monooxygenase)
Source identifiers: ModelSEED rxn11975
MetaNetX MNXR148005
